# T-box(Phe) regulon

Organism: Streptococcus pneumoniae TIGR4
Source: RegPrecise 3
Regulator type: RNA regulatory element
Size: 3 genes in 1 operons
Method: comparative genomics reconstruction; positions are relative to the first gene's start codon

Regulated operons:
- pheS-paiA-pheT. Element: GAATCTGAAAGACTA... at -218 (score 54.9). Genes: pheS (SP_0579): Phenylalanyl-tRNA synthetase alpha chain (EC 6.1.1.20); paiA (SP_0580): acetyltransferase, GNAT family; pheT (SP_0581): Phenylalanyl-tRNA synthetase beta chain (EC 6.1.1.20).

Biological process: Amino acid metabolism
Effector: Phe-tRNA
Regulator family: RF00230
Regulog: T-box(Phe) - Streptococcaceae
